SynGO synapse annotation of Arpc2
GO-CAM causal activity model. Organism: Mus musculus.
Rationale: Figure 3: immunogold EM imaging of ArpC2 (aka. Arp2/3) in mouse CA1 hippocampus showed localization to synaptic vesicle membranes and pre/postsynapse (distant from the plasma membrane and release sites). "ArpC2 was concentrated in dendritic spines approximately 200 nm below the PSD (Figure 3F). However, a fraction of gold particles (~27%) localized to presynaptic terminals with a consistent and specific distribution. ArpC2 was overlapping with synaptic vesicles, but it also localized to the presynaptic area beyond the synaptic vesicle cluster, away from the active zone (mean distance ± SD, 298 ± 159 nm for ArpC2, and 173 ± 129 nm for synaptic vesicles). Very little immunolabeling was observed when the primary antibody was omitted as a negative control. In the few synapses that did have staining (<1%), there was diffuse non-specific signal across the synapse (Figure 3-figure supplement 1D-E). Taken together, the overlapping distributions of Rac1 and Arp2/3 at synaptic vesicles suggest a potential common presynaptic function related to synaptic vesicle modulation.". Experimental description: Results, Figure 3 legend: "Representative pre-embedding immunogold-labeled electron micrographs from 5- to 6-month-old mice in hippocampal CA1 for (C) Rac1 and (D) ArpC2." Antibody Anti-ArpC2 (rabbit polyclonal) MilliporeSigma Cat# 07-227; RRID:AB_310447

Annotated activities:
1. activity of Arpc2 [electron microscopy, immunodetection assay: PMID 34269176]
   occurs in: presynapse (part of hippocampal formation) [PMID 34269176]

Gene products: Arpc2